purine deoxyribonucleosides degradation
Source: HumanCyc, through Pathway Commons. Organism: Homo sapiens.
Pathway Commons derived these pairs by rule from the database's reactions. Any PMIDs belong to those reactions, and may not test the pair.

Binary relations derived from the pathway's reactions:
- ADA catalyses a step that precedes the step catalysed by PNP [PMID 114517, 1384322, 2104852, 3029074, 3182793, 6087295 and 7 more].
- 2'-deoxyguanosine is consumed under control of PNP [PMID 1384322, 2104852, 3029074, 6087295, 6771276, 9305963 and 1 more].
- 2'-deoxyadenosine is consumed under control of ADA [PMID 2166947, 2783588, 3182793, 6947796, 12381379, 15016824].
- 2'-deoxyinosine is consumed under control of PNP [PMID 1384322, 2104852, 3029074, 6087295, 6771276, 9305963 and 2 more].
- hydrogenphosphate is consumed under control of PNP [PMID 114517, 412851, 1384322, 2104852, 3029074, 6771276 and 1 more].
- 2'-deoxyguanosine is used to produce guanine [PMID 2104852, 3029074, 6087295, 6771276, 9305963]; 2-deoxy-alpha-D-ribose 1-phosphate(2-).
- 2'-deoxyadenosine is used to produce 2'-deoxyinosine, ammonium [PMID 3182793, 12381379, 15016824].
- 2'-deoxyinosine is used to produce hypoxanthine [PMID 2104852, 3029074, 6087295, 6771276, 9305963, 14706628]; 2-deoxy-alpha-D-ribose 1-phosphate(2-).
- hydrogenphosphate is used to produce guanine, hypoxanthine [PMID 2104852, 3029074, 6771276]; 2-deoxy-alpha-D-ribose 1-phosphate(2-).
- ADA controls production of ammonium [PMID 280136, 3182793, 6947796, 12381379, 12499231, 15016824]; 2'-deoxyinosine [PMID 3182793, 6947796, 12381379, 15016824].
- PNP controls production of guanine [PMID 114517, 2104852, 3029074, 6087295, 6771276, 9305963 and 1 more]; hypoxanthine [PMID 114517, 2104852, 3029074, 6087295, 6771276, 9305963 and 2 more]; 2-deoxy-alpha-D-ribose 1-phosphate(2-) [PMID 12180982].
- 2'-deoxyguanosine reacts with hydrogenphosphate [PMID 1384322, 2104852, 3029074, 6087295, 6771276, 9305963].
- 2'-deoxyinosine reacts with hydrogenphosphate [PMID 1384322, 2104852, 3029074, 6087295, 6771276, 9305963 and 1 more].

Genes (2): ADA, PNP
Small molecules (8): 2'-deoxyadenosine; 2'-deoxyguanosine; 2'-deoxyinosine; 2-deoxy-alpha-D-ribose 1-phosphate(2-); ammonium; guanine; hydrogenphosphate; hypoxanthine